Main biochemical pathways involved in lipid metabolism
Lipid Mediated Regulation of Adult Stem Cell Behavior. Marie Clémot, et al. Front Cell Dev Biol. 2020;8:115. PMC7058546, FIGURE 2

Main biochemical pathways involved in lipid metabolism. (A–C) Pathways involved in lipid catabolism. (A) In order to be catabolized, free fatty acids (FFAs) must first travel to the mitochondrial matrix through the carnitine shuttle. IMS – inner mitochondrial space. (B) Once incorporated into the matrix, fatty acyl-CoA molecules undergo rounds of FAO, resulting in one molecule of acetyl-CoA (with two carbon atoms) and another molecule of fatty acyl-CoA with the original number of carbon atoms minus 2. This process is repeated until only two carbon atoms are left. (C) The resulting acetyl-CoA molecules are then incorporated into the tricarboxylic acid (TCA) cycle, where the carbon atoms will be fully reduced into CO2, generating NADH, FADH2, GTP (and hence, ATP) and H+ protons to fuel the oxidative phosphorylation process in the mitochondrial cristae, regulated by the electron transport chain. (D) In order to make new FAs (i.e. lipid anabolism), citrate leaves the mitochondria to start the de novo lipogenesis pathway. In all diagrams, enzymes are in dark blue to the left [in panel (C), they are numbered]; main metabolites are in the middle in blue; and co-factors/resulting products are in light blue to the right. Mitochondrial membranes are represented in pink.
